Organism: Pseudomonas aeruginosa PAO1
Location: Cytoplasmic
General function: regulation of transcription, DNA-templated
Specific function: sequence-specific DNA binding transcription factor activity

Protein: probable transcriptional regulator (PA1264)